MNXR180168: TR_met703_c_p

Reaction: trans-lycopene (MNXM683737) [side 1] = trans-lycopene (MNXM683737) [side 2]
Mass and charge balanced. Transport between compartments.

The same reaction in each source database:
- ModelSEED rxn32472 (TR_met703_c_p): trans-lycopene [inside] = trans-lycopene [outside]
